A compound

Properties:
* Formula: C28H50O2
* Exact mass: 418.3811
* Mol weight: 418.69

Reactions:
* this compound + Oxygen <=> 6-Deoxoteasterone + H2O (R07448, EC 1.14.-.-)
* Campestanol + Oxygen + [Reduced NADPH---hemoprotein reductase] <=> this compound + [Oxidized NADPH---hemoprotein reductase] + H2O (R07454, EC 1.14.14.178, 1.14.13.-)
* 22alpha-Hydroxy-5alpha-campestan-3-one <=> this compound (R07472)

Pathways:
* Brassinosteroid biosynthesis (map00905)
* Metabolic pathways (map01100)
* Biosynthesis of secondary metabolites (map01110)

Classification:
* Lipids > ST  Sterol lipids > ST01 Sterols > ST0103 Ergosterols and C24-methyl derivatives

Name of this compound: 6-Deoxocathasterone
KEGG compound C15798

Cross-references:
* PubChem: 47205123
* ChEBI: 20714
* LIPIDMAPS: LMST01030124
* J-GLOBAL: J1.050.804E
